Pentose phosphate pathway in Pelodictyon phaeoclathratiforme (strain DSM 5477 / BU-1)

Class: Carbohydrate degradation

Sub-pathway: D-glyceraldehyde 3-phosphate and beta-D-fructose 6-phosphate from D-ribose 5-phosphate and D-xylulose 5-phosphate (non-oxidative stage)
Step 2 of 3: Transaldolase, gene tal (Ppha_2875), UniProt B4SH30, EC 2.2.1.2
  D-sedoheptulose 7-phosphate + D-glyceraldehyde 3-phosphate = D-erythrose 4-phosphate + beta-D-fructose 6-phosphate [RHEA:17053]
  Location: Cytoplasm
  Evidence for the pathway: by sequence model
